# hsa-miR-6726-3p

Organism: Homo sapiens
Source: miRTarBase
Content: experimentally tested microRNA to target interactions; genes are those of the organism named

Weak evidence from HITS-CLIP, PMID 19536157 (3):
KIAA1143, KLF13, TMT1A

Weak evidence from HITS-CLIP, PMID 21572407 (1):
DNAJB13

Weak evidence from HITS-CLIP, PMID 23313552 (2):
ESR2, ZNF878

Weak evidence from HITS-CLIP, PMID 23824327 (5):
DDX19B, LPP, PAN2, PRLR, UHMK1

Weak evidence from HITS-CLIP, PMID 27418678 (1):
SACK1D

Weak evidence from PAR-CLIP, PMID 22012620 (1):
TAF1D

Weak evidence from PAR-CLIP, PMID 24398324 (1):
- PLCG2 (phospholipase C gamma 2)

Weak evidence from PAR-CLIP, PMID 26701625 (1):
BARX2
